Reaction: (6R)-5,10-methylene-5,6,7,8-tetrahydrofolate + NH4(+) + Enzyme N6-(dihydrolipoyl)lysine = (6S)-5,6,7,8-tetrahydrofolate + S Aminomethyldihydrolipoylprotein
Not balanced or not checked.
Compounds:
- (6R)-5,10-methylene-5,6,7,8-tetrahydrofolate (MNXM1102150; chebi:15636), C20H21N7O6, charge -2, SMILES NC1=NC2=C(C(=O)N1)N1CN(C3=CC=C(C(=O)N[C@@H](CCC(=O)[O-])C(=O)[O-])C=C3)C[C@H]1CN2
- NH4(+) (MNXM729302; chebi:28938), H4N, charge 1, SMILES [H][N+]([H])([H])[H]
- Enzyme N6-(dihydrolipoyl)lysine (MNXM731214; chebi:80219), C8H16NOS2*, charge 0, SMILES [*]NC(=O)CCCCC(S)CCS
- (6S)-5,6,7,8-tetrahydrofolate (MNXM1103936; chebi:57453), C19H21N7O6, charge -2, SMILES NC1=NC2=C(N[C@@H](CNC3=CC=C(C(=O)N[C@@H](CCC(=O)[O-])C(=O)[O-])C=C3)CN2)C(=O)N1
- S Aminomethyldihydrolipoylprotein (MNXM740461; biggM:alpro), C9H19N2OS2*, charge 0, SMILES [*]NC(=O)CCCCC(S)CCSCN

The same reaction in each source database:
- BiGG: 5,10-Methylenetetrahydrofolate + Ammonium + Dihydrolipolprotein H2S2X = 5,6,7,8-Tetrahydrofolate + S Aminomethyldihydrolipoylprotein CH6NS2X
- BiGG: Dihydrolipolprotein H2S2X + 5,10-Methylenetetrahydrofolate + Ammonium = S Aminomethyldihydrolipoylprotein CH6NS2X + 5,6,7,8-Tetrahydrofolate
- BiGG: Dihydrolipolprotein H2S2X + 5,10-Methylenetetrahydrofolate + Ammonium = S Aminomethyldihydrolipoylprotein CH6NS2X + H+ + 5,6,7,8-Tetrahydrofolate

Names: Glycine cleavage complex; Glycine cleavage complex lipoylprotein irreversible mitochondrial; 5,10-Methenyltetrahydrofolate aminomethyltransferase (ammonia-forming); aminomethyltransferase
EC numbers: 2.1.2.10 (aminomethyltransferase)
Source identifiers: BiGG GCCb, BiGG GCCbim, BiGG MTAM_nh4
MetaNetX MNXR144964
